RBM47 (Homo sapiens): relations recorded in Comparative Toxicogenomics Database
Pathway Commons computed the links between genes from records about chemicals. Many just mean that two genes share a chemical or a treatment in the cited papers.

RBM47 has its expression controlled by NOG [PMID 27188386]; PIK3CA [PMID 20453058]; TGFB1 [PMID 30165855].
RBM47 is affected by 14-Deoxy-11,12-didehydroandrographolide [PMID 22101062]; 17beta-estradiol [PMID 30165855]; 2,4,6-tribromophenol [PMID 31675489]; 3',5'-cyclic UMP; 3,3',5,5'-tetrabromobisphenol A [PMID 31675489]; 4,4'-sulfonyldiphenol [PMID 31601247]; Arsenic [PMID 25304211]; acrolein [PMID 32699268]; aflatoxin B1 [PMID 21641981]; all-trans-retinoic acid [PMID 21934132, 33167477]; alpha-pinene [PMID 32699268]; amphotericin B [PMID 28534445]; benzene [PMID 19162166]; benzo[a]pyrene [PMID 20106945, 21632981, 21871943, 22228805, 22316170, 27195522 and 2 more]; benzo[e]pyrene [PMID 30157460]; bisphenol A [PMID 31675489]; bisphenol F [PMID 31601247]; cadmium atom [PMID 35301059]; crocidolite asbestos [PMID 29523930]; cyclosporin A [PMID 20106945, 25562108]; decabromodiphenyl ether [PMID 31675489]; dorsomorphin [PMID 27188386]; entinostat [PMID 26272509, 27188386]; fulvestrant [PMID 31601247]; hydrogen peroxide [PMID 20044591].
RBM47 is affected by isotretinoin [PMID 20436886]; ivermectin [PMID 32959892]; lead(0) [PMID 31636367]; mercury dibromide [PMID 26272509, 27188386]; methapyrilene [PMID 30157460]; methyl methanesulfonate [PMID 23649840]; methylmercury chloride [PMID 23179753, 28001369]; ozone [PMID 32699268, 35430440]; p-chloromercuribenzoic acid [PMID 26272509, 27188386]; panobinostat [PMID 27188386]; paracetamol [PMID 21420995, 29067470, 33387578]; phenylmercury acetate [PMID 26272509, 27188386]; ribonucleotide; silicon dioxide [PMID 25895662]; sulforaphane [PMID 26833863]; testosterone [PMID 33359661]; triclosan [PMID 30510588]; urethane [PMID 28818685]; valproic acid [PMID 17292431, 23179753, 24383497, 24935251, 25979313, 26272509 and 2 more]; volatile organic compound [PMID 32699268]; vorinostat [PMID 26272509, 27188386].